Text mining of the figure suggests these Homo sapiens genes: TNF, TRAF2, TRAF6, RAC1, OSM, JUN, ETS2, ELK1, FOS, MYC

Caption: An illustration of the branching of the MAPK signaling pathway
Paper: Research progress and prospect of MAPK signaling pathway in knee osteoarthritis. Qiao Fan, et al. Eur J Orthop Surg Traumatol. 2025 Mar 26;35(1). PMC11947053, F2
Pathway figure: Research progress and prospect of MAPK signaling pathway in knee osteoarthritis
